Transcript analysis reveals an extended regulon and the importance of protein–protein co-operativity for the Escherichia coli methionine repressor
Transcript analysis reveals an extended regulon and the importance of protein–protein co-operativity for the Escherichia coli methionine repressor. Ferenc Marincs, et al. Biochem J. 2006 Jun 1;396(Pt 2):227-234. PMC1462706, F1

(A) Structure of the repressor–operator complex. Cartoon representation of a single repressor dimer bound to a single met-box operator (framework model) within the higher-order complex (PDB code 1CMA) []. The positions of the mutated protein side chains analysed here are shown as stick models (one labelled) on a ribbon backbone of a single repressor dimer (chains in light and dark grey). AdoMet is omitted for clarity. (B) Architecture of well-known met promoters of E. coli, based on data from []. The positions of the promoters for the genes labelled are indicated by open boxes. Arrowheads show the positions of the start codons and the direction of transcription. Note the multiple promoters for metA and metJ, some of which do not overlap operators. Note also the multiple operator sites for metE. (C) The biosynthetic pathway for methionine showing the gene product operating at each step, based on data from [].

Possible Homo sapiens genes, matched automatically to the figure's text: HP, JPH3, METTL2B, JPH2, CP, TFAP2A
